Main signaling pathways that mediate visfatin/PBEF/Nampt-induced endothelial cell proliferation and migration
Visfatin/PBEF/Nampt: A New Cardiovascular Target?. Concepción Peiró, et al. Front Pharmacol. 2010;1:135. PMC3153009, F3

Main signaling pathways that mediate visfatin/PBEF/Nampt-induced endothelial cell proliferation and migration. Visfatin/PBEF/Nampt promotes vascular endothelial growth factor (VEGF) synthesis and secretion and up-regulates the expression of the VEGF receptor 2. Visfatin/PBEF/Nampt favors the endothelial production of nitric oxide (NO), a promoter of VEGF release, by activating endothelial nitric oxide synthase (eNOS) via the PI3K/Akt pathway. NO production is further enhanced through the activation of dimethylarginine dimethylaminohydrolase (DDAH), which degrades the eNOS inhibitor asymmetric dimethylarginine (ADMA). Additionally, visfatin/PBEF/Nampt triggers the endothelial production of other pro-angiogenic molecules, such as monocyte chemoatractant protein (MCP)-1 and fibroblast growth factor (FGF)-2. On the other hand, visfatin/PBEF/Nampt enhances the levels and activation of matrix metalloproteinases (MMP)-2/9 while decreasing the levels of tissue inhibitor of metalloproteinases (TIMP)-1/2.
